MNXR187151: reaction in the MetaNetX namespace

Reaction: NifB-with-L-cluster + NifEN = NifEN-L-clutser + NifB
Not balanced or not checked.
Compounds:
- NifB-with-L-cluster (MNXM744204; seedM:cpd36275)
- NifEN (MNXM744229; seedM:cpd36418), C10H17N4O4S2*6, charge 1, SMILES [*]N[C@@H](C[S-])C(=O)[*][*][NH2+][C@@H](CS)C(=O)[*][*][NH2+][C@@H](CC(N)=O)C([*])=O
- NifEN-L-clutser (MNXM744317; seedM:cpd36910)
- NifB (MNXM744382; seedM:cpd37213), C6H11N2O2S2*4, charge 1, SMILES [*][NH2+][C@@H](CS)C(=O)[*][*][NH2+][C@@H](C[S-])C([*])=O

The same reaction in each source database:
- ModelSEED rxn46909: NifB-with-L-cluster + NifEN = NifEN-L-clutser + NifB
